# TMEM43 mutation
KEGG variant 79188v1, Homo sapiens
Type: Loss of function
Gene: TMEM43  transmembrane protein 43 isoform 1

Variations
- mutations; OmimVar: 612048

Networks
- Cytoskeleton in muscle cells (nt06539)

Diseases
- Arrhythmogenic right ventricular cardiomyopathy (H00293)
- Emery-Dreifuss muscular dystrophy (H00563)
- Auditory neuropathy (H02339)

References
- Christensen AH et al. Mutation analysis and evaluation of the cardiac localization of TMEM43 in arrhythmogenic right ventricular cardiomyopathy. Clin Genet 80:256-64 (2011) doi:10.1111/j.1399-0004.2011.01623.x
- Liang WC et al. TMEM43 mutations in Emery-Dreifuss muscular dystrophy-related myopathy. Ann Neurol 69:1005-13 (2011) doi:10.1002/ana.22338
- Jang MW et al. A nonsense TMEM43 variant leads to disruption of connexin-linked function and autosomal dominant auditory neuropathy spectrum disorder. Proc Natl Acad Sci U S A 118:2019681118 (2021) doi:10.1073/pnas.2019681118
